EC 1.1.1.45: L-gulonate 3-dehydrogenase

Reaction catalysed:
- L-gulonate + NAD(+) = 3-dehydro-L-gulonate + NADH + H(+)
Other names: L-3-aldonate dehydrogenase
Comments:
- Also oxidizes other L-3-hydroxyacids.
Class: Oxidoreductases (EC 1.-.-.-) > Acting on the CH-OH group of donors (EC 1.1.-.-) > With NAD(+) or NADP(+) as acceptor (EC 1.1.1.-)
Rhea reactions: L-gulonate + NAD(+) = 3-dehydro-L-gulonate + NADH + H(+) (RHEA:12889)

Swiss-Prot proteins (7 in 7 organisms):
- Bos taurus (Bovine): CRYL1 (Q8SPX7)
- Homo sapiens (Human): CRYL1 (Q9Y2S2)
- Mus musculus (Mouse): Cryl1 (Q99KP3)
- Oryctolagus cuniculus (Rabbit): CRYL1 (P14755)
- Pongo abelii (Sumatran orangutan) (Pongo pygmaeus abelii): CRYL1 (Q5RDZ2)
- Rattus norvegicus (Rat): Cryl1 (Q811X6)
- Sus scrofa (Pig): CRYL1 (Q8SQ26)
